CO2 fixation into oxaloacetate (anaplerotic) (MetaCyc pathway)

2 reactions in ModelSEED biochemistry, ordered through shared intermediates.

1. H+ + H2CO3 <=> H2O + CO2
  carbonate hydro-lyase (carbon-dioxide-forming), rxn00102; EC 4.2.1.1; dG'0 0.8 +/- 0.0 kcal/mol (Group contribution)
2. Phosphoenolpyruvate + H2CO3 => Phosphate + Oxaloacetate
  phosphate:oxaloacetate carboxy-lyase (phosphorylating), rxn20508; EC 4.1.1.31; dG'0 -8.3 +/- 1.5 kcal/mol (dGPredictor)

Classes: Gluconeogenesis; ; Autotrophic CO2 Fixation; CO2 Fixation; C1 Compound Utilization and Assimilation; Sugar Biosynthesis; Generation of Precursor Metabolite and Energy; Carbohydrate Biosynthesis; Degradation/Utilization/Assimilation

Contained in: C4 photosynthetic carbon assimilation cycle, NADP-ME type; C4 photosynthetic carbon assimilation cycle, NAD-ME type; C4 photosynthetic carbon assimilation cycle, PEPCK type; gluconeogenesis II (Methanobacterium thermoautotrophicum); Methanobacterium thermoautotrophicum biosynthetic metabolism